Central carbon metabolism and relevant metabolic pathways of P
Genome-scale model guided design of Propionibacterium for enhanced propionic acid production. Laura Navone, et al. Metab Eng Commun. 2018 Jun;6:1-12. PMC5725212, F2

Central carbon metabolism and relevant metabolic pathways of P. freudenreichii subsp. shermanii discussed in this work. Pathways are colour-coded. Upregulation of the glycine cleavage pathway, TCA cycle (via the alpha-ketoglutarate dehydrogenase), the citramalate pathway or the PPP are all possible ways to source additional reduced cofactors for propionate generation, although the ATP generation through the glycine cleavage pathway makes this particularly attractive. Potential knock-out strategies target glycolysis or the acetate synthesis pathway. Non-native enzymes proposed in this work are depicted in black.
